Enflurane
Organism: Homo sapiens

Receptors in cell-cell communication lists:
GLRA1 (Glycine receptor subunit alpha-1): listed by MetaLinksDB; metabolite activation; score 800
GRIA1 (Glutamate receptor 1): listed by MetaLinksDB; metabolite inhibition; score 800
KCNA1 (Potassium voltage-gated channel subfamily A member 1): listed by MetaLinksDB; metabolite activation; score 800